Subunit: ESR1
Organism: Homo sapiens

Complexes listed under this subunit:
- FN1, ESR1 [PDB; PDB:2ocf]
- ESR1, NCOA3 [KEGG-MEDICUS]
- ESR1, SMYD2 [PDB; PDB:4o6f]
- E7EWM1 x2, ESR1 x2 [PDB; PDB:7rnm]
- ESR1, SETD7 [PDB; PDB:3cbo, PDB:3cbm, PDB:3cbp]
- ESR1-SP1 complex: ESR1, SP1 [CORUM; PMID 10681512]
- ERS1-MDM2 complex: ESR1, MDM2 [CORUM; PMID 26909605]
- ESR1-MDM4 complex: MDM4, ESR1 [CORUM; PMID 26909605]
- ESR1-CEBPB complex: ESR1, CEBPB [CORUM; PMID 18852215]
- ESR1-GRIP1 complex: ESR1, GRIP1 [CORUM; PMID 10611355]
- FOXO1-ESR1 complex: ESR1, FOXO1 [CORUM; PMID 11353774]
- Shc-ERalpha-IGF-1R complex: ESR1, IGF1R, SHC1 [CORUM; PMID 14764897]
- IKK-alpha--ER-alpha-AIB1 complex: CHUK, ESR1, NCOA3 [CORUM, Compleat; PMID 15808510]
- ESR1 x2 [PDB; PDB:6owc, PDB:8dug, PDB:7rs1, PDB:1qku, PDB:7rs2, PDB:1err, PDB:3dt3, PDB:8dv5]
- ERalpha-NCOA2 activated estrogen receptor complex: ESR1 x2, NCOA2 x2 [ComplexPortal, KEGG-MEDICUS, PDB; PMID 11265755, 16648639, 26733313, 12630920, 14755292; PDB:4pxm, PDB:7nfb, PDB:5tm2, PDB:4zn7, PDB:5dvs, PDB:5kcf, PDB:5u2d, PDB:5tmv]